Pathway figure: Synthesis pathway of RDN8011 adapted from reference
Paper: PMC13084866
